Pathway: beta-ketoadipate pathway
Organism: Pseudomonas putida (strain ATCC 47054 / DSM 6125 / CFBP 8728 / NCIMB 11950 / KT2440)

Class: Aromatic compound metabolism

Sub-pathway: acetyl-CoA and succinyl-CoA from 3-oxoadipate
Step 1 of 2: 3-oxoadipate CoA-transferase subunit B, gene pcaJ (PP_3952), UniProt P0A101, EC 2.8.3.6
  3-oxoadipate + succinyl-CoA = 3-oxoadipyl-CoA + succinate [RHEA:12048]
